Type: synthetic organic

Targets:
1. epidermal growth factor receptor [EGFR] (inhibitor, inhibition, selective; pKi 10.3; human; PMID 28881608)
2. erb-b2 receptor tyrosine kinase 4 [ERBB4] (inhibitor, inhibition; pIC50 6.2; human; PMID 28881608)
3. LCK proto-oncogene, Src family tyrosine kinase [LCK] (inhibitor, inhibition; pIC50 6.8; human; PMID 28881608)
4. LYN proto-oncogene, Src family tyrosine kinase [LYN] (inhibitor, inhibition; pIC50 6.3; human; PMID 28881608)
5. tyrosine kinase non receptor 1 [TNK1] (inhibitor, inhibition; pIC50 6.6; human; PMID 28881608)
6. YES proto-oncogene 1, Src family tyrosine kinase [YES1] (inhibitor, inhibition; pIC50 6.5; human; PMID 28881608)

Ligand: xiliertinib